# comN->secDF operon

Organism: Bacillus subtilis 168
Source: SubtiWiki

Genes in order:
1. comN (BSU_27660): post-transcriptional regulator of comE expression
2. secDF (BSU_27650): preprotein translocase subunit (ATPase)

Sigma factor: sigM
